Organism: Homo sapiens

Subunits:
Condensin complex subunit 1 (NCAPD2, UniProt Q15021). Regulatory subunit of the condensin complex, a complex required for conversion of interphase chromatin into mitotic-like condense chromosomes. The condensin complex probably introduces positive supercoils into relaxed DNA in the presence of type I topoisomerases and converts nicked DNA into positive knotted forms in the presence of type II topoisomerases. May target the condensin complex to DNA via its C-terminal domain.
Condensin complex subunit 3 (NCAPG, UniProt Q9BPX3). Regulatory subunit of the condensin complex, a complex required for conversion of interphase chromatin into mitotic-like condense chromosomes. The condensin complex probably introduces positive supercoils into relaxed DNA in the presence of type I topoisomerases and converts nicked DNA into positive knotted forms in the presence of type II topoisomerases.
Condensin complex subunit 2 (NCAPH, UniProt Q15003). Regulatory subunit of the condensin complex, a complex required for conversion of interphase chromatin into mitotic-like condense chromosomes. The condensin complex probably introduces positive supercoils into relaxed DNA in the presence of type I topoisomerases and converts nicked DNA into positive knotted forms in the presence of type II topoisomerases.
Poly [ADP-ribose] polymerase 1 (PARP1, UniProt P09874), EC 2.4.2.30. Involved in the base excision repair (BER) pathway, by catalyzing the poly(ADP-ribosyl)ation of a limited number of acceptor proteins involved in chromatin architecture and in DNA metabolism. This modification follows DNA damages and appears as an obligatory step in a detection/signaling pathway leading to the reparation of DNA strand breaks. Mediates the poly(ADP-ribosyl)ation of APLF and CHFR. Positively regulates the transcription of MTUS1 and negatively regulates the transcription of MTUS2/TIP150. With EEF1A1 and TXK, forms a complex that acts as a T-helper 1 (Th1) cell-specific transcription factor and binds the promoter of IFN-gamma to directly regulate its transcription, and is thus involved importantly in Th1 cytokine production.
Structural maintenance of chromosomes protein 2 (SMC2, UniProt O95347). Central component of the condensin complex, a complex required for conversion of interphase chromatin into mitotic-like condense chromosomes. The condensin complex probably introduces positive supercoils into relaxed DNA in the presence of type I topoisomerases and converts nicked DNA into positive knotted forms in the presence of type II topoisomerases.
Structural maintenance of chromosomes protein 4 (SMC4, UniProt Q9NTJ3). Central component of the condensin complex, a complex required for conversion of interphase chromatin into mitotic-like condense chromosomes. The condensin complex probably introduces positive supercoils into relaxed DNA in the presence of type I topoisomerases and converts nicked DNA into positive knotted forms in the presence of type II topoisomerases.
DNA repair protein XRCC1 (XRCC1, UniProt P18887). Corrects defective DNA strand-break repair and sister chromatid exchange following treatment with ionizing radiation and alkylating agents.

Enzyme or complex: Condensin I-PARP-1-XRCC1 complex